Module: Heme biosynthesis, animals and fungi, glycine => heme
KEGG module M00868
Class: Pathway modules > Metabolism of cofactors and vitamins > Cofactor and vitamin metabolism

Reaction steps:
1) Glycine => 5-Aminolevulinate. Succinyl-CoA + Glycine <=> 5-Aminolevulinate + CoA + CO2 (R00830, EC 2.3.1.37); catalysed by 5-aminolevulinate synthase (ALAS, K00643). Genes: human ALAS1, ALAS2; budding yeast HEM1.
2) 5-Aminolevulinate => Porphobilinogen. 2 5-Aminolevulinate <=> Porphobilinogen + 2 H2O (R00036, EC 4.2.1.24); catalysed by porphobilinogen synthase (hemB, ALAD, K01698). Genes: human ALAD; budding yeast HEM2; Arabidopsis hemb2, HEMB1; E. coli hemB.
3) Porphobilinogen => Hydroxymethylbilane. 4 Porphobilinogen + H2O <=> Hydroxymethylbilane + 4 Ammonia (R00084, EC 2.5.1.61); catalysed by hydroxymethylbilane synthase (hemC, HMBS, K01749). Genes: human HMBS; budding yeast HEM3; Arabidopsis HEMC; E. coli hemC.
4) Hydroxymethylbilane => Uroporphyrinogen III. Hydroxymethylbilane <=> Uroporphyrinogen III + H2O (R03165, EC 4.2.1.75); catalysed by uroporphyrinogen-III synthase (hemD, UROS, K01719). Genes: human UROS; budding yeast HEM4; Arabidopsis HEMD; E. coli hemD.
5) Uroporphyrinogen III => Coproporphyrinogen III. Uroporphyrinogen III <=> Coproporphyrinogen III + 4 CO2 (R03197, EC 4.1.1.37); catalysed by uroporphyrinogen decarboxylase (hemE, UROD, K01599). Genes: human UROD; budding yeast HEM12; Arabidopsis HEME2, HEME1; E. coli hemE.
6) Coproporphyrinogen III => Protoporphyrinogen IX. Coproporphyrinogen III + Oxygen <=> Protoporphyrinogen IX + 2 CO2 + 2 H2O (R03220, EC 1.3.3.3); catalysed by coproporphyrinogen III oxidase (CPOX, hemF, K00228). Genes: human CPOX; budding yeast HEM13; Arabidopsis LIN2, hemf2; E. coli hemF.
7) Protoporphyrinogen IX => Protoporphyrin. Protoporphyrinogen IX + 3 Oxygen <=> Protoporphyrin + 3 Hydrogen peroxide (R03222, EC 1.3.3.4); catalysed by protoporphyrinogen/coproporphyrinogen III oxidase (PPOX, hemY, K00231). Genes: human PPOX; budding yeast HEM14; Arabidopsis PPOX, HEMG2.
8) Protoporphyrin => Heme. Protoporphyrin + Fe2+ <=> Heme + 2 H+ (R00310, EC 4.98.1.1); catalysed by protoporphyrin/coproporphyrin ferrochelatase (hemH, FECH, K01772). Genes: human FECH; budding yeast HEM15; Arabidopsis FC2, FC1; E. coli hemH.

Required orthologs, block by block:
1) 5-aminolevulinate synthase (ALAS, K00643)
2) porphobilinogen synthase (hemB, ALAD, K01698)
3) hydroxymethylbilane synthase (hemC, HMBS, K01749)
4) uroporphyrinogen-III synthase (hemD, UROS, K01719)
5) uroporphyrinogen decarboxylase (hemE, UROD, K01599)
6) coproporphyrinogen III oxidase (CPOX, hemF, K00228)
7) protoporphyrinogen/coproporphyrinogen III oxidase (PPOX, hemY, K00231)
8) protoporphyrin/coproporphyrin ferrochelatase (hemH, FECH, K01772)

Logical definition:
K00643 K01698 K01749 K01719 K01599 K00228 K00231 K01772

Organisms with the complete set:
812 genomes: Animals 617, Fungi 160, Other 20, Bacteria 15
Including Homo sapiens (human), Mus musculus (house mouse), Drosophila melanogaster (fruit fly), Saccharomyces cerevisiae (budding yeast)

Pathways:
Porphyrin metabolism (map00860)
Metabolic pathways (map01100)
Biosynthesis of secondary metabolites (map01110)
Biosynthesis of cofactors (map01240)

References:
Bryant DA et al. Biosynthesis of the modified tetrapyrroles-the pigments of life. J Biol Chem 295:6888-6925 (2020) doi:10.1074/jbc.REV120.006194
